Regulon: LexA regulon
Species: Acidovorax sp. JS42
Database: RegPrecise 3
Biological process: SOS response
Effector: DNA damage
Regulator family: LexA
Regulator locus tag: Ajs_2310
Regulog: LexA - Comamonadaceae
Regulator type: Transcription factor
Regulation mode: repressor
Size: 12 genes in 6 operons
Method: comparative genomics reconstruction; positions are relative to the first gene's start codon

Regulated operons:
Operon lexA
  Sites: AACTGTTCAAAAATACAGAT at -73 (score 5.5); TACTGGATTAAAAAACAGTA at -54 (score 5.8)
  lexA (Ajs_2310): SOS-response repressor and protease LexA (EC 3.4.21.88)
Operon imuA-imuB-dnaE2
  Site: TGCTGGATGAAATCACAGTA at -85 (score 4.9)
  imuA (Ajs_1965): Predicted RecA/RadA recombinase
  imuB (Ajs_1966): DNA polymerase-like protein PA0670
  dnaE2 (Ajs_1967): DNA polymerase III alpha subunit (EC 2.7.7.7)
Operon PF08774-PF06733
  Site: TGCTGGATGAAATCACAGTA at -75 (score 4.9)
  PF08774 (Ajs_2429): Hypothetical protein, restriction endonuclease-like VRR-NUC domain
  PF06733 (Ajs_2428): DinG family ATP-dependent helicase CPE1197
Operon parE-yjbJ-parC
  Site: TCCTGGTTTTATATCCAGCA at -35 (score 4.5)
  parE (Ajs_1014): Topoisomerase IV subunit B (EC 5.99.1.-)
  yjbJ (Ajs_1015): Conserved hypothetical protein, similar to lytic transglycosylase
  parC (Ajs_1016): Topoisomerase IV subunit A (EC 5.99.1.-)
Operon PF04055
  Site: TGCTGGATGAAATCACAGTA at -23 (score 4.9)
  PF04055 (Ajs_2803): DNA repair photolyase
Operon recA-recX
  Site: TACTGTTCAAGCATCCAGCC at -87 (score 4.3)
  recA (Ajs_4001): Recombinase A
  recX (Ajs_4002): Regulatory protein RecX
